Candidate Homo sapiens genes, from OCR of the figure and alias matching: MAPK8, MAPK11, IKBKB, IKBKG, CHUK, MAPK1, MAPK3, NFKBIA, MAPK13, MAPK12, MAPK9, MAPK10, MAPK14, TAB3, NFKB1, TAB2

Caption: Model of NOD1 signaling cascade. Nucleotide-binding oligomerization domain 1 (NOD1) characterized by three motifs containing a C-terminal leucine-rich repeat (LRR) domain, a central nucleotide-binding domain (NBD), and a variable N-terminal caspase recruitment domains (CARD), which could be activated by γ-D-Glu-mDAP (IE-DAP). NOD1 recruits the adaptor RIP2 and facilitates recruitment of TAK1 and NEMO. Here the TAK1 recruits TAB1 and TAB2/3 inducing MAPK activation. In addition, NEMO instigates activation of NF-κB by reducing IκBα and phosphorylating P65, the subunit of NF-κB. Furthermore, activation of MAPK and NF-κB promotes the cell cycle and proliferation. In our study, Evodiamine could potentially suppress the NOD1 signal pathway to inhibit the cell cycle and proliferation. The arrows represents the activation and the T bar represents the suppression.
Paper: Evodiamine Induces Apoptosis in SMMC-7721 and HepG2 Cells by Suppressing NOD1 Signal Pathway. Xing-Xian Guo, et al. Int J Mol Sci. 2018 Nov;19(11):3419. PMC6274686, F6
Pathway figure: NOD1 signaling cascade
